MNXR119593: reaction in the MetaNetX namespace

Reaction: 14betaH-scalarane-17alpha-19-diol (MNXM148605) = (2E,6E,10E,14E)-geranylfarnesol (MNXM29763) + H2O (WATER)
Mass and charge balanced.
Compounds:
- 14betaH-scalarane-17alpha-19-diol (MNXM148605; chebi:167130), C25H44O2, charge 0, SMILES CC1(C)CCC[C@@]2(C)C1CC[C@]1(C)C2CC[C@]2(C)[C@@H](CO)[C@](C)(O)CC[C@@H]21
- (2E,6E,10E,14E)-geranylfarnesol (MNXM29763; chebi:167138), C25H42O, charge 0, SMILES CC(C)=CCC/C(C)=C/CC/C(C)=C/CC/C(C)=C/CC/C(C)=C/CO
- H2O (WATER; mnx:WATER), H2O, charge 0, SMILES [H]O[H]
EC numbers: 4.2.1

The same reaction in each source database:
- MetaCyc RXN-15759: 14betaH-scalarane-17alpha-19-diol <= all-trans-geranylfarnesol + H2O
- Rhea 66460: (2E,6E,10E,14E)-geranylfarnesol + H2O = 14betaH-scalarane-17alpha-19-diol
- ModelSEED rxn43958: 14betaH-scalarane-17alpha-19-diol = H2O + all-E-geranylfarnesol
